MNXR120492: reaction in the MetaNetX namespace

Reaction: 2-oxoglutarate (MNXM1368744) + CO2 (MNXM13) + a holo-[L-seryl-carrier protein] (MNXM162919) + (2S,3S,7R)-2,3-diamino-8-(1-carbamoyl-2-iminoimidazolidin-4-yl)-7-hydroxyoctanoate (MNXM163618) + 8 NADP(+) (MNXM5) + 2 a soluble [acyl-carrier protein] (MNXM740695) + phosphate (MNXM9) + 5 H2O (WATER) = carbamoyl phosphate (MNXM138) + an aminomalonyl-[L-seryl-carrier protein] (MNXM163302) + 10 H(+) (MNXM1) + guanidinoacetate (MNXM730869) + 2 a malonyl-[acp] (MNXM731939) + 8 NADPH (MNXM738702) + L-glutamate (MNXM741173)
Mass and charge balanced.
EC numbers: 2.3.1

The same reaction in each source database:
- MetaCyc RXN-16911: guanidinoacetate + an aminomalonyl-[L-seryl-carrier protein] + 2 a malonyl-[acp] + carbamoyl phosphate + 10 H+ + 8 NADPH + L-glutamate => (2S,3S,7R)-2,3-diamino-8-(1-carbamoyl-2-iminoimidazolidin-4-yl)-7-hydroxyoctanoate + 2 a soluble [acyl-carrier protein] + a holo-[L-seryl-carrier protein] + phosphate + CO2 + 5 H2O + 8 NADP+ + 2-oxoglutarate
